OptFlux repository model iSR432: SourceFlux
Organism: an organism that the file does not name
13 reactions.

Boundary reactions, extraorganism, leaves the system: NMN C11H14N2O8P; CO2; Iron (Fe3+); Magnesium; (R)-Pantothenate; Potassium; Sulfate; Calcium; Phosphate; cellulose; Hydrogen sulfide; Ammonium; H2O.